acyl-CoA hydrolysis

Organisms with evidence: Arabidopsis thaliana col, Escherichia coli K-12 substr. MG1655
Source: MetaCyc

Reaction steps:
1. a 2,3,4-saturated fatty acyl CoA + H2O => a 2,3,4-saturated fatty acid + coenzyme A + H+ (EC 3.1.2.20; THIOESTER-RXN)
   enzyme: Acyl-coenzyme A thioesterase 8 [Homo sapiens], encoded by ACOT8 (O14734); located in peroxisomal lumen, peroxisome, mitochondrion, cytoplasm
   enzyme: Acyl-coenzyme A thioesterase 9, mitochondrial [Homo sapiens], encoded by ACOT9 (CGI-16); located in mitochondrion
   enzyme: acyl-CoA thioesterase [Arabidopsis thaliana], encoded by ACH2 (At1g01710)
   enzyme: acyl-CoA thioesterase [Escherichia coli], encoded by tesA (b0494); inhibited by diisopropyl fluorophosphate (irreversible); located in periplasm (sensu Gram-negative Bacteria)
   enzyme: Cytosolic acyl coenzyme A thioester hydrolase [Homo sapiens], encoded by ACOT7 (O00154); located in cytosol, mitochondrion, cytoplasm, nuclear lumen

Genes (5): ACOT8, ACOT9, ACH2, tesA, ACOT7

Identifier: PWY-5148
Synonyms: acyl-CoA thioesterase pathway
Pathway class: Fatty Acid and Lipid Biosynthesis
Expected taxonomic range: Eukaryota; Bacteria; Archaea
References: PMID 19846769, 19759341, 18702504, 14660652

Summary:
Fatty acids are often found in the cell in the activated form of an acyl-coA (see long-chain fatty acid activation). Acyl-CoAs are used in the biosynthesis of many cellular products and components. In plants they are involved in the biosynthesis of membrane lipids, seed storage lipids, wax, cutins and suberin.

Acyl-CoA thioesterase hydrolyzes fatty acyl-CoAs to free fatty acids. In eukaryotes, the enzyme activity has been detected in the cytosol, ER, mitochondrion and peroxisome. In prokaryotes, the enzymes activity is localized in the periplasm and cytosol. In prokaryotes acyl-CoA thiesterases are involved in catabolism, supporting growth on fatty acids or conjugated fatty acid as the sole source of carbon [PMID 18702504]. The physiological roles of acyl-CoA thioesterase in eukaryotic organisms remain unclear. Works in animal and yeast shed some preliminary clue about the involvement of the enzyme in fatty acid oxidation. ACH2 is the first cloned plant acyl-CoA thioesterase [PMID 14660652]. The gene is highly expressed in mature tissues rather than in germinating seedlings where fatty acid beta-oxidation predominantly occurs. It indicates the role of ACH2 is not linked to fatty acid oxidation.
